4EGI-1 compound
Rattus norvegicus, Comparative Toxicogenomics Database, MeSH C517852

Effects on cell and tissue processes:
- 4EGI-1 compound inhibits the reaction [2,2',3,5',6-pentachlorobiphenyl results in increased dendrite arborization], in Hippocampus, Neurons, Cells, Cultured (PMID 30132043)
